Pathway figure: A model for steady-state pSer, pThr, and pTyr levels in WT vs ΔserB E
Paper: Expanded Cellular Amino Acid Pools Containing Phosphoserine, Phosphothreonine, and Phosphotyrosine. Justin B. Steinfeld, et al. ACS Chem Biol. 2014 May 16;9(5):1104-1112. PMC4027946, Figure 5

Caption: A model for steady-state pSer, pThr, and pTyr levels in WT vs ΔserB E. coli strains. A WT cell (left) contains low levels of phosphothreonine (pT), and the serine biosynthetic pathway (SerA, SerC, SerB) catabolizes phosphoserine (pS). Low phosphate conditions (middle) induces the PHO regulon and phosphate uptake machinery. In the absence of SerB, pS accumulates and extracellular pS, phosphothreonine (pT); phosphotyrosine (pY) can elevate intracellular pT/pY levels. In this study, we show that pY is imported by additional unknown transport pathways and various media conditions can support intracellular pS/pT/pY levels on par with standard amino acids (20 aa, represented by circle size). High phosphate minimal media (right) suppresses PHO regulon phosphatase activities and, in the absence of SerB, can result in pS levels 10-fold higher than the standard 20 aa. Abbreviations: d-glyceraldehyde 3-phosphate (pG); 3-phosphohydroxypyruvate (pHP); serine (S); threonine (T); inorganic phosphate (Pi); Organophosphate transporter (phnD,phnE1,phnC).
